LPS lipid A biosynthesis in Vibrio cholerae serotype O1 (strain ATCC 39315 / El Tor Inaba N16961)

Class: Bacterial outer membrane biogenesis

Member: Bifunctional protein GlmU, gene glmU (VC_2762), UniProt Q9KNH7, EC 2.7.7.23, 2.3.1.157
  alpha-D-glucosamine 1-phosphate + acetyl-CoA = N-acetyl-alpha-D-glucosamine 1-phosphate + CoA + H(+) [RHEA:13725]
  N-acetyl-alpha-D-glucosamine 1-phosphate + UTP + H(+) = UDP-N-acetyl-alpha-D-glucosamine + diphosphate [RHEA:13509]
  Cofactors: Mg(2+)
  Location: Cytoplasm
  Evidence for the pathway: by sequence model
Member: Lipid-A-disaccharide synthase, gene lpxB (VC_2247), UniProt Q9KPW5, EC 2.4.1.182
  a lipid X + a UDP-2-N,3-O-bis[(3R)-3-hydroxyacyl]-alpha-D-glucosamine = a lipid A disaccharide + UDP + H(+) [RHEA:67828]
  Function: Condensation of UDP-2,3-diacylglucosamine and 2,3-diacylglucosamine-1-phosphate to form lipid A disaccharide, a precursor of lipid A, a phosphorylated glycolipid that anchors the lipopolysaccharide to the outer membrane of the cell.
Member: UDP-3-O-acylglucosamine N-acyltransferase, gene lpxD (VC_2250), UniProt Q9KPW2, EC 2.3.1.191
  a UDP-3-O-[(3R)-3-hydroxyacyl]-alpha-D-glucosamine + a (3R)-hydroxyacyl-[ACP] = a UDP-2-N,3-O-bis[(3R)-3-hydroxyacyl]-alpha-D-glucosamine + holo-[ACP] + H(+) [RHEA:53836]
  Function: Catalyzes the N-acylation of UDP-3-O-acylglucosamine using 3-hydroxyacyl-ACP as the acyl donor. Is involved in the biosynthesis of lipid A, a phosphorylated glycolipid that anchors the lipopolysaccharide to the outer membrane of the cell.
  Evidence for the pathway: by sequence model
